MNXR151797: nitrite:(acceptor) oxidoreductase

Reaction: nitrite (MNXM107) + 2 Cytochrome c3 (MNXM731953) + H2O (WATER) = 2 H(+) (MNXM1) + 2 Cytochrome c2 (MNXM731962) + nitrate (MNXM732398)
Mass and charge balanced.
Compounds:
- nitrite (MNXM107; chebi:16301), NO2, charge -1, SMILES O=N[O-]
- Cytochrome c3 (MNXM731953; seedM:cpd00109), C42H42FeN8O8S2*4, charge -1, SMILES [*]NC(=O)[C@H](CSC(C)C1=C(C)C2=N/C1=C\C1=C(C)C(CCC(=O)[O-])=C3/C=C4\N=C(/C=C5/C(C)=C(C(C)SC[C@H](NC([*])=O)C(=O)N[*])/C(=C/2)N5[Fe+]N13)C(C)=C4CCC(=O)[O-])NC([*])=O
- H2O (WATER; mnx:WATER), H2O, charge 0, SMILES [H]O[H]
- H(+) (MNXM1; mnx:PROTON), H, charge 1, SMILES [H+]
- Cytochrome c2 (MNXM731962; seedM:cpd00110), C42H42FeN8O8S2*4, charge -2, SMILES [*]NC(=O)[C@H](CSC(C)C1=C(C)C2=N/C1=C\C1=C(C)C(CCC(=O)[O-])=C3/C=C4\N=C(/C=C5/C(C)=C(C(C)SC[C@H](NC([*])=O)C(=O)N[*])/C(=C/2)N5[Fe]N13)C(C)=C4CCC(=O)[O-])NC([*])=O
- nitrate (MNXM732398; chebi:17632), NO3, charge -1, SMILES O=[N+]([O-])[O-]
EC numbers: 1.7.99.4 (Transferred entry: 1.7.1.1, 1.7.1.2, 1.7.1.3, 1.7.5.1, 1.7.7.2 and 1.9.6.1)

The same reaction in each source database:
- ModelSEED rxn14173 (nitrite:(acceptor) oxidoreductase; R01106): H2O + Nitrite + 2 Cytochrome c3+ = 3 H+ + 2 Cytochrome c2+ + Nitrate
